MEK2:ERK-2 (MEK2:ERK-2 [cytosol])
Signalling relations curated in SPIKE. Organism: Homo sapiens.
Generated from Reactome MEK2_ERK_2__cytosol_1. Matched to Reactome phospho-ERK-2:MEK2 [cytosol]

- Complex with members: MAP2K2, MAPK1